MNXR99194: Fatty-acid--CoA ligase

Reaction: (9Z,12Z,15Z,18Z)-tetracosatetraenoyl-CoA + diphosphate + H(+) + AMP = tetracosatetraenoic acid n-6 + ATP + CoA
Mass and charge balanced.

The same reaction in each source database:
- BiGG FACOAL244_1 (Fatty-acid--CoA ligase): AMP C10H12N5O7P + Diphosphate + Tetracosatetraenoyl coenzyme A = ATP C10H12N5O13P3 + Coenzyme A + Tetracosatetraenoic acid n-6
- BiGG HMR_2999 (Long-Chain-Fatty-Acid Coenzyme A Ligase): AMP C10H12N5O7P + Diphosphate + Tetracosatetraenoyl coenzyme A = Coenzyme A + ATP C10H12N5O13P3 + Tetracosatetraenoic acid n-6
